Caprolactam
Danio rerio, Comparative Toxicogenomics Database, MeSH D002209

Effects on cell and tissue processes:
- [Cadmium affects metabolic process] which results in increased abundance of Caprolactam, in Intestines (PMID 39288879)
- [[Polypropylenes results in increased abundance of Microplastics] which affects metabolic process] which results in increased abundance of Caprolactam, in Intestines (PMID 39288879)
